Pathway figure: Mitophagy and microglia activation in Alzheimer disease
Paper: Alzheimer’s Disease Pathogenesis: Role of Autophagy and Mitophagy Focusing in Microglia. Mehdi Eshraghi, et al. Int J Mol Sci. 2021 Apr;22(7):3330. PMC8036323, F3

Caption: Mitophagy and microglia activation in Alzheimer disease. (A) Increased release of extra-synaptic glutamate from astrocytes, which results in extra-synaptic N-methyl-D-aspartate (NMDA) receptors activation, accompanied by the interference of Aβ oligomers with those receptors and inhibition of pro-survival pathways, triggering the pro-apoptotic signaling pathway. This phenomenon leads to dendritic spine loss and postsynaptic depression. (B) Microglia activation, which is induced by Aβ oligomers, proceeds inflammation and neurodegeneration via interference with immunological processes in the brain. (C) Impaired mitophagy represented as phagophore and mitolysosme blockage is promoted by p-tau, which leads to an energy production decline and increased oxidative stress, (D), which causes APP processing by β secretase and γ secretase/PS1. Accumulation of Aβ and P-Tau participate in mitophagy impairment, which initiates a vicious cycle.
